papla-GEM: Longevity regulating pathway - multiple species
Organism: Papiliotrema laurentii
5 reactions and 7 genes.

1. adenylate cyclase (r_0147), EC 4.6.1.1
   ATP -> 3',5'-cyclic AMP + diphosphate  (cytoplasm)
   Genes: PAPLA_06334
   Rhea 15389; KEGG R00089; MetaNetX MNXR95444

2. catalase (r_0255), EC 1.11.1.6
   2 hydrogen peroxide -> 2 H2O + oxygen  (cytoplasm)
   Genes: PAPLA_01929 or PAPLA_03509
   Rhea 20309; KEGG R00009; MetaNetX MNXR96455

3. catalase (r_0256), EC 1.11.1.6
   2 hydrogen peroxide -> 2 H2O + oxygen  (peroxisome)
   Genes: PAPLA_01929 or PAPLA_03509 or PAPLA_04772
   Rhea 20309; KEGG R00009; MetaNetX MNXR96455

4. NAD nucleosidase nuclear (r_0767), EC 3.5.1.-
   H2O + NAD -> ADP-ribose + H+ + nicotinamide  (nucleus)
   Genes: PAPLA_01294 or PAPLA_06388
   Rhea 16301; KEGG R00102; MetaNetX MNXR101888

5. nicotinamidase (r_0781), EC 3.5.1.19
   H2O + nicotinamide -> ammonium + nicotinate  (cytoplasm)
   Genes: PAPLA_05350
   Rhea 14545; KEGG R01268; MetaNetX MNXR101977